Type: synthetic organic

Targets:
- CoV 3C-like (main) protease (inhibitor, inhibition; pIC50 4.5; sars-cov; PMID 36336176)
- CoV 3C-like (main) protease (inhibitor, inhibition; pIC50 4.3; sars-cov-2; PMID 36336176)

Ligand: imocitrelvir